Pathway: (R)-mevalonate biosynthesis
Organism: Homo sapiens (Human)

Class: Metabolic intermediate biosynthesis

Sub-pathway: (R)-mevalonate from acetyl-CoA
Step 2 of 3: Hydroxymethylglutaryl-CoA synthase, cytoplasmic, gene HMGCS1, UniProt Q01581, EC 2.3.3.10
  acetoacetyl-CoA + acetyl-CoA + H2O => (3S)-3-hydroxy-3-methylglutaryl-CoA + CoA + H(+) [RHEA:10188] PMID:39531736, PMID:7913309
  Location: Cytoplasm
  Function: Catalyzes the condensation of acetyl-CoA with acetoacetyl-CoA to form HMG-CoA, which is converted by HMG-CoA reductase (HMGCR) into mevalonate, a precursor for cholesterol synthesis.
Step 2 of 3: Hydroxymethylglutaryl-CoA synthase, mitochondrial, gene HMGCS2, UniProt P54868, EC 2.3.3.10
  acetoacetyl-CoA + acetyl-CoA + H2O => (3S)-3-hydroxy-3-methylglutaryl-CoA + CoA + H(+) [RHEA:10188] PMID:11228257, PMID:23751782, PMID:29597274
  Location: Mitochondrion
  Function: Catalyzes the first irreversible step in ketogenesis, condensing acetyl-CoA to acetoacetyl-CoA to form HMG-CoA, which is converted by HMG-CoA reductase (HMGCR) into mevalonate.
  Evidence for the pathway: curator inference
Step 3 of 3: 3-hydroxy-3-methylglutaryl-coenzyme A reductase, gene HMGCR, UniProt P04035, EC 1.1.1.34
  (3S)-3-hydroxy-3-methylglutaryl-CoA + 2 NADPH + 2 H(+) => (R)-mevalonate + 2 NADP(+) + CoA [RHEA:15989] PMID:21357570, PMID:2991281, PMID:36745799, PMID:6995544
  Regulation: Regulated by a negative feedback mechanism through sterols and non-sterol metabolites derived from mevalonate (PubMed:6995544). Phosphorylation at Ser-872 down-regulates the catalytic activity (By similarity). Inhibited by statins, a class of hypolipidemic agents used as pharmaceuticals to lower cholesterol levels in individuals at risk from cardiovascular disease due to hypercholesterolemia (PubMed:11349148, PubMed:18540668). Inhibition of HMGCR in the liver stimulates the LDL-receptors, which results in an increased clearance of LDL from the bloodstream and a decrease in blood cholesterol levels (PubMed:11349148, PubMed:18540668). The first results can be seen after one week of statin use and the effect is maximal after four to six weeks (PubMed:11349148, PubMed:18540668). Inhibited by pravastatin (PubMed:36745799).
  Location: Endoplasmic reticulum membrane; Multi-pass membrane protein. Peroxisome membrane; Multi-pass membrane protein
  Function: Catalyzes the conversion of (3S)-hydroxy-3-methylglutaryl-CoA (HMG-CoA) to mevalonic acid, the rate-limiting step in the synthesis of cholesterol and other isoprenoids, thus plays a critical role in cellular cholesterol homeostasis (PubMed:21357570, PubMed:2991281, PubMed:36745799, PubMed:6995544). HMGCR is the main target of statins, a class of cholesterol-lowering drugs (PubMed:11349148, PubMed:18540668, PubMed:36745799).
